An enzyme

## Reaction
  ATP + H2O + protein[side 1] = ADP + phosphate + protein[side 2]

## Substrates
  ATP; H2O; protein[side 1]

## Products
  ADP; phosphate; protein[side 2]

The enzyme described above: bacterial ABC-type protein transporter
EC 7.4.2.5
Class: Translocases > Catalysing the translocation of amino acids and peptides > Linked to the hydrolysis of a nucleoside triphosphate
Systematic name: ATP phosphohydrolase (ABC-type, peptide-exporting)
Also called: PrtDEF (gene names); hasDEF (gene names); peptide-transporting ATPase (ambiguous)

## Comment
  An ATP-binding cassette (ABC) type transporter, characterized by the presence of two similar ATP-binding domains/proteins and two integral membrane domains/proteins. This entry stands for a family of bacterial enzymes that are dedicated to the secretion of one or several closely related proteins belonging to the toxin, protease and lipase families. Examples from Gram-negative bacteria include alpha-hemolysin, cyclolysin, colicin V and siderophores, while examples from Gram-positive bacteria include bacteriocin, subtilin, competence factor and pediocin.

## History
  EC 7.4.2.5 created 2000 as EC 3.6.3.43, transferred 2018 to EC 7.4.2.5, modified 2019

## References
  Letoffe S et al. Protease secretion by Erwinia chrysanthemi: the specific secretion functions are  analogous to those of Escherichia coli alpha-haemolysin. EMBO J 9:1375-82 (1990) PMID:2184029
  Klein C and Entian KD. Genes involved in self-protection against the lantibiotic subtilin produced by Bacillus subtilis ATCC 6633. Appl Environ Microbiol 60:2793-801 (1994) PMID:8085823
  Binet R et al. Protein secretion by Gram-negative bacterial ABC exporters--a review. Gene 192:7-11 (1997) PMID:9224868
